Action of Therapeutic Agents in Colorectal Cancer Treatment
Targeting cell death: a promising approach for colorectal cancer therapy. Chengfeng Xiao, et al. Cancer Cell Int. 2026;26(NA). PMC13202956, F4

Mechanisms of Action of Therapeutic Agents in Colorectal Cancer Treatment. (A) Activation of DDR by DSBs in Colorectal Cancer Cells: DSBs activate the DDR, facilitating DNA repair through HR and NHEJ, while severe DSBs result in CRC cell death. (B) Induction of Apoptosis by Increased ROS Levels: Elevated ROS, induced by radiotherapy and chemotherapeutic agents, cause DNA damage leading to apoptosis in CRC. (C) Inhibition of Cell Survival by Targeted Therapies: Targeted therapies inhibit CRC cell survival by suppressing the MAPK and AMPK signaling pathways. (D) Enhanced T Cell-Mediated Cytotoxicity by Pembrolizumab: Pembrolizumab increases T cell-mediated cytotoxicity against CRC cells by blocking the interaction between PD-1 and PD-L1

Text mining of the figure suggests these Homo sapiens genes: BRCA2, PALB2, BRCA1, RAD51, MTOR, ATM, ATR, BAX, EGFR
